SBML model, repository sybila/biodivine-boolean-models: Differentiation of T lymphocytes (part 2 of 2)

Publication: PMID 23743337

There is a vast amount of molecular information regarding the differentiation of T lymphocytes, in particular regarding in vitro experimental treatments that modify their differentiation process. This publicly available information was used to infer the regulatory network that controls the differentiation of T lymphocytes into CD4+ and CD8+ cells. Hereby we present a network that consists of 50 nodes and 97 regulatory interactions, representing the main signaling circuits established among molecules and molecular complexes regulating the differentiation of T cells. The network was converted into a continuous dynamical system in the form of a set of coupled ordinary differential equations, and its dynamical behavior was studied. With the aid of numerical methods, nine fixed point attractors were found for the dynamical system. These attractors correspond to the activation patterns observed experimentally for the following cell types: CD4?CD8?, CD4+CD8+, CD4+ naive, Th1, Th2, Th17, Treg, CD8+ naive, and CTL. Furthermore, the model is able to describe the differentiation process from the precursor CD4?CD8? to any of the effector types due to a specific series of extracellular signals.

- Foxp3 [cytosol]: symbol S_36; initial 0; levels 0-1. Forkhead box P3 [Homo sapiens (human)]
- IFNg [cytosol]: symbol S_37; initial 0; levels 0-1. Interferon, gamma [Homo sapiens(human)] UniProt Accession ID: P01579 Gene
- Runx3 [cytosol]: symbol S_38; initial 0; levels 0-1. Runt-related transcription factor 3 [Homo sapiens(human)]
- STAT4 [cytosol]: symbol S_39; initial 0; levels 0-1. Signal transducer and activator of transcription 4 [Homo sapiens(human)]
- IL23R [cytosol]: symbol S_40; initial 0; levels 0-1. Interleukin 23receptor [Homo sapiens (human)]
- SMAD2 [cytosol]: symbol S_41; initial 0; levels 0-1. SMAD family member 2 [Homo sapiens (human)]
- IL7R [cytosol]: symbol S_42; initial 0; levels 0-1. Interleukin 7 receptor [Homo sapiens(human)]
- ThPOK [cytosol]: symbol S_43; initial 0; levels 0-1. Zinc finger and BTB domain containing 7B [Homo sapiens(human)]
- SOCS [cytosol]: symbol S_45; initial 0; levels 0-1. Cytokine inducible SH2-containing protein [Homo sapiens (human)]
- IFNBR [cytosol]: symbol S_46; initial 0; levels 0-1. Interferon (alpha, beta and omega) receptor 1 [Homo sapiens (human)]
- IL18R [cytosol]: symbol S_47; initial 0; levels 0-1. Interleukin 18receptor 1 [Homo sapiens (human)]
- NFAT [cytosol]: symbol S_48; initial 0; levels 0-1. nuclear factor of activated T-cells, cytoplasmic, calcineurin-dependent (NFAT homolog)
- IL10R [cytosol]: symbol S_49; initial 0; levels 0-1. Interleukin 10 receptor, alpha [Homo sapiens

Logical rules
- IL6R [cytosol]: level 1 if S_2 = 1; otherwise 0
   inputs: IL6 [cytosol] (activates)
   IL6 positively regulates IL64 [1, 2, 3].
- IL6 [cytosol]: level 1 if S_34 = 1; otherwise 0
   inputs: RORgt [cytosol] (activates)
   RORgt positively regulates il6 [1, 2].
- IRAK [cytosol]: level 1 if S_47 = 1; otherwise 0
   inputs: IL18R [cytosol] (activates)
   IL18R positively regulates IRAK [1, 2].
- IL2R [cytosol]: level 1 if S_35 = 1; otherwise 0
   inputs: IL2 [extracellular] (activates)
   IL2 positively regulates IL2R [1, 2, 3].
- IL17 [cytosol]: level 1 if S_34 = 1; otherwise 0
   inputs: RORgt [cytosol] (activates)
   RORgt positively regulates IL17 [1, 2].
- IFNgR [cytosol]: level 1 if S_37 = 1; otherwise 0
   inputs: IFNg [cytosol] (activates)
   IFNG positively regulates IFNGR [1, 2, 3].
- IL10 [cytosol]: level 1 if S_24 = 1; otherwise 0
   inputs: GATA3 [cytosol] (activates)
   GATA3 positively regulates IL10 [1, 2].
- IL4R [cytosol]: level 1 if S_31 = 1 and not (S_45 = 1); otherwise 0
   inputs: IL4 [cytosol] (activates), SOCS [cytosol] (inhibits)
   SOCS1 negatively regulates IL4R [1, 4]. IL4 positively regulates IL4R [1, 2, 3].
- JAK3 [cytosol]: level 1 if S_1 = 1; otherwise 0
   inputs: IL6R [cytosol] (activates)
   IL6R positively regulates JAK3 [1, 2].
- CD4 [cytosol]: level 1 if S_12 = 1 and not (S_38 = 1) or S_16 = 1 or S_43 = 1; otherwise 0
   inputs: ThPOK [cytosol] (activates), Runx3 [cytosol] (inhibits), CD4 [cytosol] (activates), Notch1 [cytosol] (activates)
   Cd4 is positively regulated by Notch1 [1,6,7]. Cd4 is positively regulates by ThPOK [1,6,7]. Cd4 positively regulates itself [1,2,3]. Runx3 negatively regulates cd4 [1,4,5].
- TGFB [cytosol]: level 1 if S_36 = 1; otherwise 0
   inputs: Foxp3 [cytosol] (activates)
   Foxp3 positively regulates TGFB [1, 2].
- IL27R [cytosol]: level 1 if S_15 = 1; otherwise 0
   inputs: IL27 [extracellular] (activates)
   IL27 positively regulates IL27R [1, 2, 3].
- Notch1 [cytosol]: level 1 if S_26 = 1; otherwise 0
   inputs: Dll1 [extracellular] (activates)
   Dll1 activates Notch1 [1, 2].
- STAT6 [cytosol]: level 1 if S_9 = 1; otherwise 0
   inputs: IL4R [cytosol] (activates)
   IL4R positively regulates STAT6 [1, 2].
- Tbet [cytosol]: level 1 if S_33 = 1 and not (S_24 = 1 or S_36 = 1 or S_34 = 1) or S_18 = 1 and not (S_24 = 1 or S_36 = 1 or S_34 = 1); otherwise 0
   inputs: Tbet [cytosol] (activates), GATA3 [cytosol] (inhibits), RORgt [cytosol] (inhibits), STAT1 [cytosol] (activates), Foxp3 [cytosol] (inhibits)
   Tbet positively regulates itself [1, 7, 8]. STAT1 negatively regulates Tbet [1, 7, 8]. RORgt negatively regulates Tbet [1, 2, 3, 4, 5]. GATA3 negatively regulates Tbet [1, 2, 3, 4, 5]. Foxp3 negatively regulates Tbet [1, 2, 3, 4, 5].
- CD8 [cytosol]: level 1 if S_19 = 1 and not (S_43 = 1 or S_50 = 1) or S_16 = 1 and not (S_43 = 1 or S_50 = 1) or S_38 = 1 and not (S_43 = 1 or S_50 = 1); otherwise 0
   inputs: CD8 [cytosol] (activates), ThPOK [cytosol] (inhibits), Runx3 [cytosol] (activates), TCR [extracellular] (inhibits), Notch1 [cytosol] (activates)
   TCR or thPOK positively regulates CD8 [1, 2, 3, 4]. CD8 positively self-regulates [1, 8, 9]. Notch1 or Runx3 negatively regulate CD8 [1, 5, 6, 7].
- STAT5 [cytosol]: level 1 if S_42 = 1 and not (S_45 = 1) or S_4 = 1 and not (S_45 = 1); otherwise 0
   inputs: IL7R [cytosol] (activates), SOCS [cytosol] (inhibits), IL2R [cytosol] (activates)
   IL2R and IL7R independently activate STAT5 [1, 2, 3, 4, 5]. SOCS negatively regulates STAT5 [1, 2, 6].
- STAT3 [cytosol]: level 1 if S_10 = 1 or S_49 = 1 or S_40 = 1; otherwise 0
   inputs: IL10R [cytosol] (activates), IL23R [cytosol] (activates), JAK3 [cytosol] (activates)
   IL10R positively regulates STAT3 [1, 2, 3]. IL23R positively regulates STAT3 [1, 2, 3]. JAK3 positively regulates STAT3 [1, 4].
- GATA3 [cytosol]: level 1 if S_24 = 1 and not (S_34 = 1 or S_36 = 1 or S_18 = 1) or S_17 = 1 and not (S_34 = 1 or S_36 = 1 or S_18 = 1); otherwise 0
   inputs: Tbet [cytosol] (inhibits), GATA3 [cytosol] (activates), RORgt [cytosol] (inhibits), STAT6 [cytosol] (activates), Foxp3 [cytosol] (inhibits)
   GATA3 is negatively regulated by Foxp3, RORgt, and Tbet [1, 2, 3, 4, 5, 6]. GATA3 is positively regulated by itself and STAT6 [1, 7, 8, 9].
- JAK1 [cytosol]: level 1 if S_7 = 1; otherwise 0
   inputs: IFNgR [cytosol] (activates)
   IFNgr positively regulates JAK1 [1, 2, 3].
- IL12R [cytosol]: level 1 if S_5 = 1 and not (S_17 = 1); otherwise 0
   inputs: IL12 [extracellular] (activates), STAT6 [cytosol] (inhibits)
   Il12 positively regulates IL12R [1, 2]. STAT6 negatively regulates IL12R [1, 3].
- Prf1 [cytosol]: level 1 if S_30 = 1; otherwise 0
   inputs: Eomes [cytosol] (activates)
   Eomes positively regulates Prf1 [1, 2, 3].
- Gzmb [cytosol]: level 1 if S_30 = 1; otherwise 0
   inputs: Eomes [cytosol] (activates)
   Eomes positively regulates GZMB [1, 2].
- Eomes [cytosol]: level 1 if S_14 = 1 and S_38 = 1 or S_18 = 1 and S_38 = 1; otherwise 0
   inputs: Tbet [cytosol] (activates), Runx3 [cytosol] (activates), IL27R [cytosol] (activates)
   Eomes is independently positively regulated by IL27R, Runx3, or Tbet [1, 2, 3, 4, 5].
- IL4 [cytosol]: level 1 if S_24 = 1 and not (S_33 = 1); otherwise 0
   inputs: GATA3 [cytosol] (activates), STAT1 [cytosol] (inhibits)
   STAT1 negatively regulates IL4 [1, 3]. GATA3 positively regulates IL4 [1, 2].
- TGFBR [cytosol]: level 1 if S_13 = 1; otherwise 0
   inputs: TGFB [cytosol] (activates)
   TGFB activates TGFBR [1, 2].
- STAT1 [cytosol]: level 1 if S_46 = 1 or S_25 = 1 or S_14 = 1; otherwise 0
   inputs: JAK1 [cytosol] (activates), IFNBR [cytosol] (activates), IL27R [cytosol] (activates)
   IFNBR, IL27R, and JAK1 independently positively regulates STAT1 [1, 2, 3, 4, 5].
- RORgt [cytosol]: level 1 if S_34 = 1 and not (S_36 = 1 or S_24 = 1 or S_18 = 1) or S_41 = 1 and S_23 = 1; otherwise 0
   inputs: STAT3 [cytosol] (activates), Tbet [cytosol] (inhibits), GATA3 [cytosol] (inhibits), SMAD2 [cytosol] (activates), RORgt [cytosol] (activates), Foxp3 [cytosol] (inhibits)
   Foxp3, GATA3, Tbet independently negatively regulate RORGT [1, 2, 3, 4, 5]. SMAD2, STAT3, and RORgt itself all independently positively regulates RORGT [1, 6, 7, 8].
- Foxp3 [cytosol]: level 1 if S_36 = 1 and not (S_23 = 1 or S_18 = 1 or S_24 = 1 or S_34 = 1) or S_41 = 1 and not (S_23 = 1 or S_18 = 1 or S_24 = 1 or S_34 = 1); otherwise 0
   inputs: STAT3 [cytosol] (inhibits), Tbet [cytosol] (inhibits), GATA3 [cytosol] (inhibits), SMAD2 [cytosol] (activates), RORgt [cytosol] (inhibits), Foxp3 [cytosol] (activates)
   Foxp3 is negatively regulated by GATa3, RORgt, STAT3, and Tbet [1, 2, 3, 4, 5]. Foxp3 is positively regulated by SMAD2 and Foxp3 itself [1, 6, 7, 8].
- IFNg [cytosol]: level 1 if S_30 = 1 and not (S_23 = 1) or S_18 = 1 and not (S_23 = 1) or S_39 = 1 and not (S_23 = 1) or S_3 = 1 and not (S_23 = 1); otherwise 0
   inputs: STAT3 [cytosol] (inhibits), Tbet [cytosol] (activates), STAT4 [cytosol] (activates), IRAK [cytosol] (activates), Eomes [cytosol] (activates)
   Eomes, IRAK, STAT4, and Tbet all independently positively regulates IFNG [1, 2, 3, 4, 5, 6, 7]. STAT3 negatively regulates IFNG [1, 8].
- Runx3 [cytosol]: level 1 if S_22 = 1 or S_38 = 1 and not (S_12 = 1 or S_43 = 1) or S_19 = 1 and not (S_12 = 1); otherwise 0
   inputs: CD8 [cytosol] (activates), ThPOK [cytosol] (inhibits), Runx3 [cytosol] (activates), CD4 [cytosol] (inhibits), STAT5 [cytosol] (activates)
   RUNX3 positively regulates itself [1]. CD8 and STAT5 independently positively regulates RUNX3 [1, 7, 8, 9]. CD4 or ThPOK inhibit RUNX3 [1, 2, 3, 4, 5, 6].
- STAT4 [cytosol]: level 1 if S_27 = 1 and not (S_24 = 1); otherwise 0
   inputs: IL12R [cytosol] (activates), GATA3 [cytosol] (inhibits)
   IL12R positively regulates STAT4 [1, 2]. GATA3 negatively regulates STAT4 [1, 3].
- IL23R [cytosol]: level 1 if S_21 = 1; otherwise 0
   inputs: IL23 [extracellular] (activates)
   IL23 positively regulates IL23R [1, 2, 3].
- SMAD2 [cytosol]: level 1 if S_32 = 1; otherwise 0
   inputs: TGFBR [cytosol] (activates)
   TGFBR positively regulates SMAD2 [1, 2, 3].
- IL7R [cytosol]: level 1 if S_44 = 1 and not (S_50 = 1); otherwise 0
   inputs: IL7 [extracellular] (activates), TCR [extracellular] (inhibits)
   IL7 positively regulates IL7R [1, 2]. TCR negatively regulates IL7R [1, 3, 4].
- ThPOK [cytosol]: level 1 if S_34 = 1 or S_36 = 1 or S_18 = 1 and not (S_38 = 1) or S_50 = 1 or S_24 = 1 or S_43 = 1 or S_12 = 1 and not (S_19 = 1); otherwise 0
   inputs: CD8 [cytosol] (inhibits), Tbet [cytosol] (activates), ThPOK [cytosol] (activates), Runx3 [cytosol] (inhibits), GATA3 [cytosol] (activates), RORgt [cytosol] (activates), CD4 [cytosol] (activates), TCR [extracellular] (activates), Foxp3 [cytosol] (activates)
   ThPOK positively regulates itself [1, 7]. CD4 positively regulates ThPOK [1, 6]. GATA3 positively regulates ThPOK [1, 2, 3]. TCR positively regulates ThPOK [1, 4]. Tbet, Foxp3, and RORgt all independently and positively regulate ThPOK [1]. Runx3 negatively regulates ThPOK [1, 5]. CD8 negatively regulates ThPOK [1, 6].
- SOCS [cytosol]: level 1 if S_33 = 1 or S_18 = 1; otherwise 0
   inputs: Tbet [cytosol] (activates), STAT1 [cytosol] (activates)
   STAT1 and Tbet both positively and independently regulate SOCS [1, 2, 3, 4]
- IFNBR [cytosol]: level 1 if S_11 = 1; otherwise 0
   inputs: IFNB [extracellular] (activates)
   IFN-B positively regulates IFN-BR [1, 2].
- IL18R [cytosol]: level 1 if S_20 = 1 and not (S_17 = 1); otherwise 0
   inputs: IL18 [extracellular] (activates), STAT6 [cytosol] (inhibits)
   IL18 positively regulates IL18R [1, 2]. STAT6 negatively regulates IL18R [1, 3].
- NFAT [cytosol]: level 1 if S_50 = 1; otherwise 0
   inputs: TCR [extracellular] (activates)
   TCR positively regulates NFAT [1, 2].
- IL10R [cytosol]: level 1 if S_8 = 1; otherwise 0
   inputs: IL10 [cytosol] (activates)
   IL10 positively regulates Il10R [1, 2].